# Glutathione sodium salt
KEGG drug D08025
Also called: Tad (TN)

Properties:
Formula: C10H17N3O6S. xNa

Efficacy:
Antidote

Classification:
Anatomical Therapeutic Chemical (ATC) classification > V VARIOUS > V03 ALL OTHER THERAPEUTIC PRODUCTS > V03A ALL OTHER THERAPEUTIC PRODUCTS > V03AB Antidotes > V03AB32 Glutathione

Comment:
ATC code: V03AB32
Chemical structure group: DG01158
Product (DG01158): D00014<JP>

Cross-references:
CAS: 34212-83-4
PubChem: 96024718
LigandBox: D08025
NIKKAJI: J290.600G
